Up-regulation of TGFB signaling in Timp3−/−-AB hearts
Simultaneous Transforming Growth Factor β-Tumor Necrosis Factor Activation and Cross-talk Cause Aberrant Remodeling Response and Myocardial Fibrosis in Timp3-deficient Heart. Zamaneh Kassiri, et al. J Biol Chem. 2009 Oct 23;284(43):29893-29904. PMC2785619, F2

Up-regulation of TGFβ signaling in Timp3−/−-AB hearts. Gene set enrichment analysis indicated TGFβ signaling pathway to be significantly up-regulated at 6 h after aortic banding. This was visualized by GenMAPP. Genes labeled in red were up-regulated, whereas those labeled in green were down-regulated in Timp3−/− hearts.

Text mining of the figure suggests these Homo sapiens genes: INHBA, FST, NOG, BMP4, ENG, TGFBR2, SPP1, RUNX2, FKBP1A, BAMBI, SMAD2, SMAD3, RUNX3, SMAD1, LIF, JUN, IFNG, MAPK3, CREBBP, SERPINE1, SKIL, FOS, SKI
